KCNN1
Organism: Homo sapiens
Protein name: Small conductance calcium-activated potassium channel protein 1

Ligands in cell-cell communication lists:
- Calcium: listed by MEBOCOST; metabolite channel